EC 3.4.23.23: mucorpepsin

Other names: Mucor rennin
Class: Hydrolases (EC 3.-.-.-) > Acting on peptide bonds (peptidases) (EC 3.4.-.-) > Aspartic endopeptidases (EC 3.4.23.-)
Reaction catalysed:
- Hydrolysis of proteins, favoring hydrophobic residues at P1 and P1'. Clots milk. Does not accept Lys at P1, and hence does not activate trypsinogen
Comments:
- Isolated from the zygomycete fungi Mucor pusillus and M.miehei.
- Belongs to peptidase family A1.
- Formerly EC 3.4.4.17 and EC 3.4.23.6.

Swiss-Prot proteins (3 in 3 organisms):
- Mucor thermohyalospora (Soil fungus): C0HLM5
- Rhizomucor miehei: P00799
- Rhizomucor pusillus: P09177
